Curated chemical-gene interactions, Comparative Toxicogenomics Database
Organism: Gallus gallus

Interactions in context:
- the compound inhibits the reaction [[6-fluorotestosterone co-treated with Norgestrel] binds to and results in increased activity of AR protein] (PMID 33049310)
- the compound binds to and results in increased activity of ESR1 protein (PMID 33049310)

Compound: pendimethalin (MeSH C030856)
